# Zinc finger, C3HC type 1 (gene ZC3HC1, UniProt A5D9C3, BMDBP02460)

Organism: Bos taurus
Type: enzyme
General function: Involved in protein binding

## Associated metabolites
Zinc